Mir342 (MGI:MGI:3619358)
GO-CAM causal activity model. Organism: Mus musculus.

Annotated activities:
- Mir342 acts causally upstream of or within sensory perception of sound [PMID 23646144]
- Mir342 acts causally upstream of or within ossification [PMID 25751060]
- Mir342 acts causally upstream of or within cellular response to lipopolysaccharide [PMID 21247879]
- Mir342 acts causally upstream of or within cellular response to leukemia inhibitory factor [PMID 20439489]
- Mir342 acts causally upstream of or within cellular response to amino acid stimulus (occurs in liver) [PMID 20548288]
- Mir342 acts causally upstream of or within long-term synaptic potentiation [PMID 25858512]
Other statements:
- Mir342 (part of RISC complex) [PMID 23185045]